fatty acid salvage

6 reactions in ModelSEED biochemistry, ordered through shared intermediates.

1. Octanoyl-CoA:acetyl-CoA C-acyltransferase (rxn02680): Acetyl-CoA + Octanoyl-CoA <=> CoA + 3-Oxodecanoyl-CoA. EC 2.3.1.16; dG'0 7.4 +/- 0.4 kcal/mol (eQuilibrator)
2. (S)-hydroxydecanoyl-CoA:NAD+ oxidoreductase (rxn03244): NAD + (S)-Hydroxydecanoyl-CoA <=> NADH + H+ + 3-Oxodecanoyl-CoA. EC 1.1.1.211, 1.1.1.35; dG'0 6.4 +/- 0.3 kcal/mol (eQuilibrator)
3. (S)-Hydroxydecanoyl-CoA hydro-lyase (rxn03245): (S)-Hydroxydecanoyl-CoA <=> H2O + (2E)-Decenoyl-CoA. EC 4.2.1.17, 4.2.1.74; dG'0 0.6 +/- 0.4 kcal/mol (eQuilibrator)
4. RXN-13614.c (rxn09453): ATP + CoA + Decanoate <=> PPi + AMP + Decanoyl-CoA. EC 6.2.1.3; dG'0 -3.2 +/- 1.6 kcal/mol (dGPredictor)
5. decanoyl-CoA dehydrogenase (rxn37738): Decanoyl-CoA + ETF-Oxidized <=> (2E)-Decenoyl-CoA + ETF-Reduced. EC 1.3.8.7
6. octanoyl-CoA:malonyl-[acyl-carrier protein] C-heptanoyltransferase (decarboxylating, CoA-forming) (rxn40059): Octanoyl-CoA + Malonyl-acyl-carrierprotein- <=> CoA + CO2 + 3-oxodecanoyl-acp. EC 2.3.1.207

Classes: Fatty Acid Biosynthesis; Fatty Acid and Lipid Biosynthesis